# Myasthenic Syndrome, Congenital, Fast-Channel
Organism: Homo sapiens
Source: DisGeNet, disease

Members (3):
- CHRNA1, CHRND, CHRNE